Organism: Escherichia coli K-12
EC: 3.2.1.52

Function:
Involved in beta-N-acetylhexosaminidase activity. Cleaves GlcNAc linked beta-1,4 to MurNAc tripeptides.

Reactions catalysed:
N-acetyl-β-D-glucosamine(anhydrous)-N-acetylmuramate + Water => N-Acetyl-D-glucosamine + 1,6-anhydro-N-acetyl-β-muramate

Enzyme or complex: β-N-acetylhexosaminidase (Beta-hexosaminidase, nagZ, UniProt P75949)